Organism: Homo sapiens
Source: Ramilowski location, location

Members (89):
1. AGTRAP, AP1G2, AP1S1, AP1S2, AP1S3, AP3S1, AP3S2, AQP2, AQP6, ARHGAP21, ATP10B, ATP6V0A1, BACE1, BAIAP2L2, C2CD5, CADPS, CADPS2, CALY, CAMKV, CHMP4A, CLIC4, CLIP1, CLTA, CLTB, CLTC, CLTCL1, DENND4C, DTNBP1, DYSF, ENTPD7, FMN2, GABARAPL1, GPRC5A, GPRC5B, GPRC5C, IL15RA, KCNQ1, KIFC3, LAMP3, LRIG3, MARCHF1, MARCHF11, MARCHF3, MARCHF8, MYOF, N4BP3, NPC1L1, PACSIN1, PACSIN2, PHLDA1
2. PLA2G4D, RAB10, RAB13, RAB21, RHBG, SAYSD1, SH3KBP1, SLC18A1, SLC18A2, SLC2A8, SLC32A1, SMAGP, SNAPIN, SNX15, SNX17, SNX19, SNX21, SNX22, SNX24, SNX5, SNX6, SNX7, SNX9, SPIRE1, SPIRE2, STXBP5, SYPL1, TAOK2, TMED2, TNK2, ULK2, VAMP1, VOPP1, WHAMM, WLS, YKT6, ZDHHC13, ZDHHC17, ZDHHC8

Category: cytoplasmic vesicle membrane